# The Two Tunnel Gated C-terminal Processing Protease (CTP) Family (TC 9.B.174)

Transporter Classification Database family. Class 9: Incompletely Characterized Transport Systems; subclass 9.B: Putative transport proteins.

Spore formation in Bacillus subtilis relies on a regulated intramembrane proteolysis (RIP) pathway that synchronizes mother-cell and forespore development. This is the SpoIV transmembrane signaling pathway (Ding et al., 2013). Crystal structures of the activating protease, CtpB, reflecting distinct functional states, showed that CtpB constitutes a ring-like protein scaffold penetrated by two narrow tunnels. Access to the proteolytic sites sequestered within these tunnels is controlled by PDZ domains that rearrange upon substrate binding (Mastny et al. 2013). CtpB resembles a minimal version of a self-compartmentalizing protease regulated by a unique allosteric mechanism. Moreover, biochemical analysis of the PDZ-gated channel combined with sporulation assays reveal that activation of the SpoIV RIP pathway is induced by the concerted activity of CtpB and a second signaling protease, SpoIVB. This proteolytic mechanism is of broad relevance for cell-cell communication, illustrating how distinct signaling pathways can be integrated into a single RIP module (Ding et al., 2013).